Pathway: GMP biosynthesis
Organism: Salmonella typhimurium (strain LT2 / SGSC1412 / ATCC 700720)

Class: Purine metabolism

Sub-pathway: GMP from XMP (L-Gln route)
Step 1 of 1: GMP synthase [glutamine-hydrolyzing], gene guaA (STM2510), UniProt Q8ZN60, EC 6.3.5.2
  XMP + L-glutamine + ATP + H2O = GMP + L-glutamate + AMP + diphosphate + 2 H(+) [RHEA:11680]
  Evidence for the pathway: by sequence model
